The Phospholipase C (PLC) (beta) Pathway Model from Bhalla and Iyengar (CellML model)

Publication: PMID 9888852

This version of the CellML model describes the PLC (beta) pathway component of the Bhalla-Iyengar model. This model is able to be solved but does not give the correct results as it is not connected to the other modules of the pathway. ValidateCellML verifies this model as valid CellML but detects unit inconsistencies.
ABSTRACT: Many distinct signaling pathways allow the cell to receive, process, and respond to information. Often, components of different pathways interact, resulting in signaling networks. Biochemical signaling networks were constructed with experimentally obtained constants and analyzed by computational methods to understand their role in complex biological processes. These networks exhibit emergent properties such as integration of signals across multiple time scales, generation of distinct outputs depending on input strength and duration, and self-sustaining feedback loops. Feedback can result in bistable behavior with discrete steady-state activities, well-defined input thresholds for transition between states and prolonged signal output, and signal modulation in response to transient stimuli. These properties of signaling networks raise the possibility that information for "learned behavior" of biological systems may be stored within intracellular biochemical reactions that comprise signaling pathways.
The original paper reference is cited below:
Emergent properties of networks of biological signaling pathways. Bhalla US, Iyengar R. Science 1999 Jan 15; 283(5400); 381-7. PubMed ID: 9888852

Component DAG
  values: DAG = 0 micromolar
  d(DAG)/dtime = delta_DAG_rxn2 + delta_DAG_rxn3 + delta_DAG_rxn0
Component PC
  values: PC = 0 micromolar
  d(PC)/dtime = delta_PC_rxn0
Component IP3
  values: IP3 = 0 micromolar
  d(IP3)/dtime = delta_IP3_rxn2 + delta_IP3_rxn3 + delta_IP3_rxn1
Component Inositol
  values: Inositol = 0 micromolar
  d(Inositol)/dtime = delta_Inositol_rxn1
Component PLC
  values: PLC = 0.8 micromolar
  d(PLC)/dtime = delta_PLC_rxn4 + delta_PLC_rxn5
Component Ca
  values: Ca = 1 micromolar
  d(Ca)/dtime = delta_Ca_rxn4 + delta_Ca_rxn6
Component Ca_PLC
  values: Ca_PLC = 0 micromolar
  d(Ca_PLC)/dtime = delta_Ca_PLC_rxn4 + delta_Ca_PLC_rxn8 + delta_Ca_PLC_rxn7
Component PIP2
  values: PIP2 = 10 micromolar
  d(PIP2)/dtime = delta_PIP2_rxn2 + delta_PIP2_rxn3
Component Gq
  values: Gq = 1 micromolar
  d(Gq)/dtime = delta_Gq_rxn5 + delta_Gq_rxn7
Component G_GDP
  values: G_GDP = 0 micromolar
  d(G_GDP)/dtime = delta_GGDP_rxn8
Component Gq_PLC
  values: Gq_PLC = 0 micromolar
  d(Gq_PLC)/dtime = delta_Gq_PLC_rxn5 + delta_Gq_PLC_rxn6
Component Ca_Gq_PLC
  values: Ca_Gq_PLC = 1 micromolar
  d(Ca_Gq_PLC)/dtime = delta_Ca_Gq_PLC_rxn6 + delta_Ca_Gq_PLC_rxn7 + delta_Ca_Gq_PLC_rxn8
Component reaction0
  values: k0 = 0.15 first order rate constant units
  rate = k0 * DAG
  delta_DAG_rxn0 = -rate
  delta_PC_rxn0 = rate
Component reaction1
  values: k1 = 2.5 first order rate constant units
  rate = k1 * IP3
  delta_IP3_rxn1 = -rate
  delta_Inositol_rxn1 = rate
Component reaction2
  values: km2 = 5 micromolar, vmax2 = 48 first order rate constant units
  rate = PIP2 * vmax2 / (km2 + PIP2)
  delta_PIP2_rxn2 = -rate
  delta_IP3_rxn2 = rate
  delta_DAG_rxn2 = rate
Component reaction3
  values: km3 = 19.8417 micromolar, vmax3 = 10 first order rate constant units
  rate = PIP2 * vmax3 / (km3 + PIP2)
  delta_PIP2_rxn3 = -rate
  delta_DAG_rxn3 = rate
  delta_IP3_rxn3 = rate
Component reaction4
  values: k4p = 5e-06 second order rate constant units, k4m = 1 first order rate constant units
  rate = k4p * PLC * Ca - k4m * Ca_PLC
  delta_PLC_rxn4 = -rate
  delta_Ca_rxn4 = -rate
  delta_Ca_PLC_rxn4 = rate
Component reaction5
  values: k5p = 4.2e-06 second order rate constant units, k5m = 1 first order rate constant units
  rate = k5p * PLC * Gq - k5m * Gq_PLC
  delta_PLC_rxn5 = -rate
  delta_Gq_rxn5 = -rate
  delta_Gq_PLC_rxn5 = rate
Component reaction6
  values: k6p = 5e-05 second order rate constant units, k6m = 1 first order rate constant units
  rate = k6p * Ca * Gq_PLC - k6m * Ca_Gq_PLC
  delta_Ca_rxn6 = -rate
  delta_Gq_PLC_rxn6 = -rate
  delta_Ca_Gq_PLC_rxn6 = rate
Component reaction7
  values: k7p = 4.2e-05 second order rate constant units, k7m = 1 first order rate constant units
  rate = k7p * Ca_PLC * Gq - k7m * Ca_Gq_PLC
  delta_Ca_PLC_rxn7 = -rate
  delta_Gq_rxn7 = -rate
  delta_Ca_Gq_PLC_rxn7 = rate
Component reaction8
  values: k8 = 0.0133 first order rate constant units
  rate = k8 * Ca_Gq_PLC
  delta_Ca_Gq_PLC_rxn8 = -rate
  delta_Ca_PLC_rxn8 = rate
  delta_GGDP_rxn8 = rate